An enzyme

Reaction
UDP-sugar + H2O = UMP + alpha-D-aldose 1-phosphate

Reactions in KEGG
UDP-glucose + H2O <=> UMP + D-Glucose 1-phosphate (R00287)
UDP-sugar + H2O <=> UMP + alpha-D-Aldose 1-phosphate (R03986)

Substrates
UDP-sugar; H2O

Products
UMP; alpha-D-aldose 1-phosphate

This enzyme is UDP-sugar diphosphatase.
EC 3.6.1.45
Class: Hydrolases > Acting on acid anhydrides > In phosphorus-containing anhydrides
Systematic name: UDP-sugar sugarphosphohydrolase
Also called: nucleosidediphosphate-sugar pyrophosphatase; nucleosidediphosphate-sugar diphosphatase; UDP-sugar hydrolase; UDP-sugar pyrophosphatase

Comment
A divalent cation is required for activity. UDP-sugar is the best substrate, although other nucleoside-sugar diphosphates are used as substrates with similar Km values but much lower maximum velocities. Thus, this enzyme has a specificity distinct from that of ADP-sugar diphosphatase (EC 3.6.1.21). Some but not all enzymes of this class also appear to have 5'-nucleotidase (see EC 3.1.3.5) activity.

Orthologs
5'-nucleotidase / UDP-sugar diphosphatase (ushA, K11751): E. coli ushA
UDP-sugar diphosphatase (NUDT22, K26954): human NUDT22
UDP-sugar diphosphatase (NUDT14, K08077): human NUDT14

History
EC 3.6.1.45 created 1999

References
Garrett AR et al. Isolation, molecular characterization and expression of the ushB gene of Salmonella typhimurium which encodes a membrane-bound UDP-sugar hydrolase. Mol Microbiol 3:177-86 (1989) PMID:2548058
Glaser L et al. Uridine diphosphate sugar hydrolase. Purification of enzyme and protein inhibitor. J Biol Chem 242:1944-54 (1967) PMID:5337593
